7-(2-aminopyrimidin-5-yl)-1-((1-cyclopropyl-2,2,2-trifluoroethyl)amino)-5H-pyrido(4,3-b)indole-4-carboxamide
Homo sapiens, Comparative Toxicogenomics Database, MeSH C568962

7-(2-aminopyrimidin-5-yl)-1-((1-cyclopropyl-2,2,2-trifluoroethyl)amino)-5H-pyrido(4,3-b)indole-4-carboxamide results in decreased activity of protein:
- JAK2 (PMID 21942426)

7-(2-aminopyrimidin-5-yl)-1-((1-cyclopropyl-2,2,2-trifluoroethyl)amino)-5H-pyrido(4,3-b)indole-4-carboxamide results in decreased activity of protein mutant form:
- JAK2 (PMID 21942426)
